# ATP:D-hexose 6-phosphotransferase
KEGG reaction R02865

## Equation
ATP + D-Sorbitol <=> ADP + Sorbitol 6-phosphate

## Compounds
* ATP (C00002, C10H16N5O13P3)
* ADP (C00008, C10H15N5O10P2)
* D-Sorbitol (C00794, C6H14O6)
* Sorbitol 6-phosphate (C01096, C6H15O9P)

## Substrate-product pairs
* ATP / ADP (RC00002)
* D-Sorbitol / Sorbitol 6-phosphate (RC00017)

## Enzymes
* hexokinase (EC 2.7.1.1)
